# BLT1 receptor
Class: G protein-coupled receptor
Family: Leukotriene receptors
Genes: human LTB4R; mouse Ltb4r1; rat Ltb4r

Ligands:
Endogenous: 12R-HETE (agonist, full agonist; pKi 7.5; human; PMID 9177352)
Endogenous: 20-hydroxy-LTB4 (agonist, full agonist; pKi 8.1; human; PMID 9177352)
Endogenous: LTB4 (agonist, full agonist; pKi 9.4; human)
[3H]LTB4 (agonist, full agonist; pKd 9.8; human; PMID 9177352)
[3H]LTB4 (agonist, full agonist; pKd 9.2; mouse; PMID 9743525)
[3H]LTB4 (agonist, full agonist; pKd 9.2; rat; PMID 10471406)
BF-2 (antagonist; pIC50 6.6; human; PMID 41696851)
BIIL 260 (antagonist, selective; pKi 8.8; human; PMID 11259574, 17170051)
BIIL 260 (antagonist; pIC50 8.5; human; PMID 11259574, 17170051)
CP-195543 (antagonist; pKi 8.2; human; PMID 9618393)
CP-195543 (antagonist; pIC50 8.6; human; PMID 9618393)
CP105696 (antagonist, selective; pIC50 8.1; human; PMID 7714764)
LY255283 (antagonist; pKi 6.6; human; PMID 1659282)
ONO-4057 (antagonist; pKi 8.4; human; PMID 1332129)
ONO-4057 (antagonist; pIC50 5.5-6.2; human; PMID 1332129)
RO5101576 (antagonist; pIC50 8.1; human; PMID 20214997)
SC-41930 (antagonist; pKi 7.8; human; PMID 7786309)
SC-41930 (antagonist; pIC50 6.1; human; PMID 7786309)
U75302 (antagonist, selective; pKi 6.4; human; PMID 10513580)
VI-8 (antagonist; pIC50 8.1; human; PMID 41696851)
VI-8 (antagonist; pKd 6.9; human; PMID 41696851)
[3H]CGS23131 (antagonist; pKd 7.9; human; PMID 1320692)
etalocib (antagonist; pKi 7.8; human; PMID 9862783)
etalocib (antagonist; pIC50 7.5-9.3; human; PMID 9862783)

Rank order of potency: LTB4 >20-hydroxy-LTB4 >>12R-HETE (Human)